Pathway figure: NEDD4 and NEDD4L: Ubiquitin Ligases Closely Related to Digestive Diseases
Paper: NEDD4 and NEDD4L: Ubiquitin Ligases Closely Related to Digestive Diseases. Jiafan Xu, et al. Biomolecules. 2024 May;14(5). PMC11117611, F3
Candidate Homo sapiens genes, from OCR of the figure and alias matching: NEDD4, NEDD4L, PTEN, IGF1R, IGF1, RDX

Caption: NDDD4/NDDD4L signaling pathway in esophageal and gastric cancer
